Ligand: flrt2
Organism: Xenopus tropicalis

Receptors in cell-cell communication lists:
adgrl1: listed by ConnectomeDB2025; inferred from the human pair; PMID 22405201
adgrl2: listed by ConnectomeDB2025; inferred from the human pair; PMID 34581723
adgrl3: listed by ConnectomeDB2025; inferred from the human pair; PMID 22405201, 30477585
flrt2: listed by ConnectomeDB2025; PMID 16440004
itgb4: listed by ConnectomeDB2025; inferred from the human pair; PMID 38587072
unc5a: listed by ConnectomeDB2025; inferred from the human pair; PMID 26633812
unc5b: listed by ConnectomeDB2025; inferred from the human pair; PMID 21673655, 26633812, 28576770
unc5c: listed by ConnectomeDB2025; inferred from the human pair; PMID 26633812
unc5d: listed by ConnectomeDB2025; inferred from the human pair; PMID 21673655, 26633812